PRICKLE4: pathway-derived functional interactions
Reactome functional interaction network. Organism: Homo sapiens.

- PRICKLE4 is acted on by [expression control] CTCF.